Regulon: GEMM_RNA_motif regulon
Species: Vibrio cholerae O1 biovar eltor str. N16961
Database: RegPrecise 3
Biological process: Second messenger response
Effector: Cyclic diguanylate
Regulator family: RF01051
Regulog: GEMM_RNA_motif - Vibrionales
Regulator type: RNA regulatory element
Size: 2 genes in 2 operons
Method: comparative genomics reconstruction; positions are relative to the first gene's start codon

Regulated operons:
- cbp. Element: TCACACTTTGGCAAA... at -223 (score 54.6). Genes: cbp (VCA0811): Chitin binding protein.
- tfoX. Element: CACGCACAGGGCAAA... at -199 (score 68.7). Genes: tfoX (VC1722): Positive regulator of competence TfoX.
